Pathway figure: Sphingosine 1-Phosphate Signaling at the Skin Barrier Interface
Paper: Sphingosine 1-Phosphate Signaling at the Skin Barrier Interface. Kana Masuda-Kuroki, et al. Biology (Basel). 2022 Jun;11(6):809. PMC9219813, F2
Text mining of the figure suggests these Homo sapiens genes: S1PR1, S1PR2, S1PR3, S1PR4, RHO, S1PR5

Caption: S1P-S1PR pathways. Extracellular S1P binds to S1P receptors. Each receptor binds to a different G protein and triggers downstream signaling pathways. S1PR1 mainly binds to Gi/o, and S1PR2 binds G12/13 and Gi/o and Gq. S1PR3 binds to mostly Gq but also to Gi/o and G12/13. S1PR4 and S1PR5 bind to Gi/o and G12/13. Gi/o activates Akt, Ras-Raf-MEK-ERK, Rac, and PLC/PKC pathways but suppresses cAMP. Gq activates the PLC/PKC pathway. G12/13 activates Rho and the downstream ROCK/ROK pathway.
